Automatic matches of the figure's words to Homo sapiens gene names (unchecked): NFKB1, IL6, RELA, RELB, TNF, GSK3B, IL1B, JAK2, IL1A, IL23A, REL, STAT3, NFKB2, IRF6, IL12B, GSK3A, TLR4, FGFR3, IL12A

Caption: The cholinergic anti-inflammatory pathway. Multiple inflammatory stimuli activate the NFκB system and lead to the release of pro-inflammatory cytokines from innate immune cells. For example, interaction of bacterial LPS with Toll-like receptors (TLRs) on the monocyte surface induces a pro-inflammatory response characterized by the production and release of several key pro-inflammatory cytokines[]. The α7 nAChR-dependent cholinergic anti-inflammatory pathway, triggered endogenously by acetylcholine or exogenously by nicotine, can suppress the production of several pro-inflammatory cytokines in activated monocytic cells (see Figure )[,,,,]. Such nicotine-mediated suppression of TNF in vivo protects mice from endotoxic shock[,]. The cholinergic anti-inflammatory pathway acts at both the transcriptional and post-translational levels. Engagement of the α7 nAChR results in the rapid suppression of the release of pre-formed pro-inflammatory cytokines[,,-]. Engagement of the α7 nAChR also results in inactivation of the NFκB system, preventing the upregulation of pro-inflammatory gene activity[]. There is a need to further explore the signaling within the cholinergic anti-inflammatory pathway. In macrophages, the nicotine-induced suppression of pro-inflammatory cytokine release involves recruitment of the tyrosine kinase Jak2 to the α7 nACh receptor, the subsequent phosphorylation of the transcription factor STAT3, and the activation of STAT3 and SOC3 signaling cascade[]. We have shown the potential convergence of the nicotinic anti-inflammatory and an endogenous, GSK-3-dependent anti-inflammatory pathway[] in monocytes (see Figure ).
Paper: Exploitation of the nicotinic anti-inflammatory pathway for the treatment of epithelial inflammatory diseases. David A Scott, et al. World J Gastroenterol. 2006 Dec 14;12(46):7451-7459. PMC4087589, F2
Pathway figure: Cholinergic anti-inflammatory pathway
